4-Formylsalicylic acid
KEGG compound C14100
Also called: 4-Formyl-2-hydroxybenzoic acid

Properties:
- Formula: C8H6O4
- Exact mass: 166.0266
- Mol weight: 166.13

Reactions:
- 2-Naphthaldehyde <=> 4-Formylsalicylic acid (R06929)

Pathways:
- Naphthalene degradation (map00626)
- Microbial metabolism in diverse environments (map01120)

Cross-references:
- CAS: 51572-88-4
- PubChem: 854336
- ChEBI: 20367
- J-GLOBAL: J1.288.474E
